Organism: Homo sapiens

Steps (the source gives no order):

Step 1: GRK2 binds CALM1:4Ca2+
ADRBK1 (also known as GRK2) is a Serine/Threonine kinase. G-protein-coupled receptor kinases (GRKs) are important regulators of G-protein-coupled receptor function. Binding of calmodulin to ADRBK1 results in inhibition of the kinase activity. This inhibition is almost completely abolished when ADRBK1 is phosphorylated by PKC.
Equation: CALM1:4xCa2+ [cytosol] + GRK2 [plasma membrane] → GRK2:CALM1:4xCa2+ [plasma membrane]
Inhibitors (-): active PKC (alpha, gamma, delta) [cytosol]
Where:
  CALM1:4xCa2+ = complex of 4 Ca2+, CALM1
  GRK2:CALM1:4xCa2+ = complex of CALM1:4xCa2+, GRK2
  active PKC (alpha, gamma, delta) = complex of Ca2+, Protein kinase C (alpha, gamma, delta)
  Protein kinase C (alpha, gamma, delta) = any of PRKCA, PRKCD, PRKCG
PMID: 11042191, 9753452, 8910504
Follows, from another pathway: Calcium binds calmodulin

Step 2: PKC phosphorylates GRK2
ADRBK1 (also known as GRK2) is phosphorylated at serine 29 in vitro and in vivo by the alpha, gamma and delta isoforms of PKC. PKC-mediated phosphorylation at Ser29 increases ADRBK1 kinase activity towards GPCR substrates, contributing to GPCR desensitization. Phosphorylation at Ser29, which falls within the calmodulin-binding region of ADRBK1, abolishes the inhibitory effect of calmodulin on ADRBK1 kinase activity.
Equation: GRK2 [plasma membrane] + ATP [cytosol] → ADP [cytosol] + p-S29-ADRBK1 (GRK2) [plasma membrane]
Enzyme or catalyst: active PKC (alpha, gamma, delta) [cytosol], protein serine/threonine kinase activity (EC 2.7.11.-)
Where:
  p-S29-ADRBK1 (GRK2): with O-phospho-L-serine at 29
PMID: 11042191

Genes (sub-pathways included) (35): ADCY1, ADCY2, ADCY3, ADCY4, ADCY5, ADCY6, ADCY7, ADCY8, ADCY9, CALM1, CAMK2A, CAMK2B, CAMK2D, CAMK2G, CAMK4, CAMKK1, CAMKK2, CREB1, GRK2, KPNA2, NBEA, PDE1A, PDE1B, PDE1C, PRKACA, PRKACB, PRKACG, PRKAR1A, PRKAR1B, PRKAR2A, PRKAR2B, PRKCA, PRKCD, PRKCG, PRKX

Name of the pathway: Calmodulin induced events
Reactome R-HSA-111933

Parent pathway: CaM pathway
Contains the pathways:
- Cam-PDE 1 activation
- CaMK IV-mediated phosphorylation of CREB
- PKA-mediated phosphorylation of CREB

One important physiological role for Calmodulin is the regulation of adenylylcyclases. Four of the nine known adenylylcyclases are calcium sensitive, in particular type 8 (AC8).
PMID: 15381755